Curated chemical-gene interactions, Comparative Toxicogenomics Database (part 7 of 14)
Organism: Mus musculus

- [Tetrachlorodibenzodioxin co-treated with the compound] results in increased expression of H3C15 mRNA (PMID 17942748)
- [Tetrachlorodibenzodioxin co-treated with the compound] results in increased expression of H3F3A mRNA (PMID 17942748)
- [Tetrachlorodibenzodioxin co-treated with the compound] results in increased expression of H3F3B mRNA (PMID 17942748)
- [Tetrachlorodibenzodioxin co-treated with the compound] results in increased expression of HAL mRNA (PMID 17942748)
- [Tetrachlorodibenzodioxin co-treated with the compound] results in increased expression of HAPLN2 mRNA (PMID 17942748)
- [Tetrachlorodibenzodioxin co-treated with the compound] results in increased expression of HARS1 mRNA (PMID 17942748)
- [Tetrachlorodibenzodioxin co-treated with the compound] results in increased expression of HAT1 mRNA (PMID 17942748)
- [Tetrachlorodibenzodioxin co-treated with the compound] results in increased expression of HAUS1 mRNA (PMID 17942748)
- [Tetrachlorodibenzodioxin co-treated with the compound] results in increased expression of HAX1 mRNA (PMID 17942748)
- [Tetrachlorodibenzodioxin co-treated with the compound] results in decreased expression of HBA-A1 mRNA (PMID 17942748)
- [Tetrachlorodibenzodioxin co-treated with the compound] results in increased expression of HBA-X mRNA (PMID 17942748)
- [Tetrachlorodibenzodioxin co-treated with the compound] results in decreased expression of HBB-B2 mRNA (PMID 17942748)
- [Tetrachlorodibenzodioxin co-treated with the compound] results in increased expression of HBP1 mRNA (PMID 17942748)
- [Tetrachlorodibenzodioxin co-treated with the compound] results in increased expression of HBS1L mRNA (PMID 17942748)
- [Tetrachlorodibenzodioxin co-treated with the compound] results in increased expression of HCN3 mRNA (PMID 17942748)
- [Tetrachlorodibenzodioxin co-treated with the compound] results in increased expression of HDAC1 mRNA (PMID 17942748)
- [Tetrachlorodibenzodioxin co-treated with the compound] results in increased expression of HDAC11 mRNA (PMID 17942748)
- [Tetrachlorodibenzodioxin co-treated with the compound] results in increased expression of HDAC2 mRNA (PMID 17942748)
- [Tetrachlorodibenzodioxin co-treated with the compound] results in increased expression of HDAC3 mRNA (PMID 17942748)
- [Tetrachlorodibenzodioxin co-treated with the compound] results in decreased expression of HDAC6 mRNA (PMID 17942748)
- [Tetrachlorodibenzodioxin co-treated with the compound] results in increased expression of HDGF mRNA (PMID 17942748)
- [Tetrachlorodibenzodioxin co-treated with the compound] results in increased expression of HDHD2 mRNA (PMID 17942748)
- [Tetrachlorodibenzodioxin co-treated with the compound] results in increased expression of HDHD3 mRNA (PMID 17942748)
- [Tetrachlorodibenzodioxin co-treated with the compound] results in increased expression of HECTD1 mRNA (PMID 17942748)
- [Tetrachlorodibenzodioxin co-treated with the compound] results in increased expression of HELB mRNA (PMID 17942748)
- [Tetrachlorodibenzodioxin co-treated with the compound] results in increased expression of HELLS mRNA (PMID 17942748)
- [Tetrachlorodibenzodioxin co-treated with the compound] results in increased expression of HEMK1 mRNA (PMID 17942748)
- [Tetrachlorodibenzodioxin co-treated with the compound] results in increased expression of HERPUD1 mRNA (PMID 17942748)
- [Tetrachlorodibenzodioxin co-treated with the compound] results in increased expression of HES6 mRNA (PMID 17942748)
- [Tetrachlorodibenzodioxin co-treated with the compound] results in increased expression of HFE mRNA (PMID 17942748)
- [Tetrachlorodibenzodioxin co-treated with the compound] results in decreased expression of HGF mRNA (PMID 17942748)
- [Tetrachlorodibenzodioxin co-treated with the compound] results in increased expression of HIC2 mRNA (PMID 17942748)
- [Tetrachlorodibenzodioxin co-treated with the compound] results in increased expression of HINT1 mRNA (PMID 17942748)
- [Tetrachlorodibenzodioxin co-treated with the compound] results in increased expression of HINT2 mRNA (PMID 17942748)
- [Tetrachlorodibenzodioxin co-treated with the compound] results in increased expression of HIP1 mRNA (PMID 17942748)
- [Tetrachlorodibenzodioxin co-treated with the compound] results in increased expression of HK1 mRNA (PMID 17942748)
- [Tetrachlorodibenzodioxin co-treated with the compound] results in increased expression of HK2 mRNA (PMID 17942748)
- [Tetrachlorodibenzodioxin co-treated with the compound] results in increased expression of HMGB1 mRNA (PMID 17942748)
- [Tetrachlorodibenzodioxin co-treated with the compound] results in increased expression of HMGB2 mRNA (PMID 17942748)
- [Tetrachlorodibenzodioxin co-treated with the compound] results in increased expression of HMGCL mRNA (PMID 17942748)
- [Tetrachlorodibenzodioxin co-treated with the compound] results in increased expression of HMGCS1 mRNA (PMID 17942748)
- [Tetrachlorodibenzodioxin co-treated with the compound] results in decreased expression of HMGCS2 mRNA (PMID 17942748)
- [Tetrachlorodibenzodioxin co-treated with the compound] results in increased expression of HMGXB4 mRNA (PMID 17942748)
- the compound inhibits the reaction [IL1B protein results in increased expression of HMOX1 mRNA] (PMID 12072388)
- [Tetrachlorodibenzodioxin co-treated with the compound] results in increased expression of HMOX1 mRNA (PMID 17942748)
- HNF1A protein promotes the reaction [SRT1720 inhibits the reaction [the compound results in decreased expression of NR1H4 mRNA]] (PMID 27818225)
- SRT1720 inhibits the reaction [the compound results in decreased expression of HNF1A mRNA] (PMID 27818225)
- SRT1720 inhibits the reaction [the compound results in decreased expression of HNF1A protein] (PMID 27818225)
- [Tetrachlorodibenzodioxin co-treated with the compound] results in increased expression of HNF1A mRNA (PMID 17942748)
- [Tetrachlorodibenzodioxin co-treated with the compound] results in increased expression of HNRNPA1 mRNA (PMID 17942748)
- [Tetrachlorodibenzodioxin co-treated with the compound] results in increased expression of HNRNPA3 mRNA (PMID 17942748)
- [Tetrachlorodibenzodioxin co-treated with the compound] results in increased expression of HNRNPAB mRNA (PMID 17942748)
- [Tetrachlorodibenzodioxin co-treated with the compound] results in increased expression of HNRNPC mRNA (PMID 17942748)
- [Tetrachlorodibenzodioxin co-treated with the compound] results in increased expression of HNRNPK mRNA (PMID 17942748)
- [Tetrachlorodibenzodioxin co-treated with the compound] results in increased expression of HNRNPL mRNA (PMID 17942748)
- [Tetrachlorodibenzodioxin co-treated with the compound] results in increased expression of HNRNPLL mRNA (PMID 17942748)
- [Tetrachlorodibenzodioxin co-treated with the compound] results in decreased expression of HNRNPM mRNA (PMID 17942748)
- [Tetrachlorodibenzodioxin co-treated with the compound] results in increased expression of HNRNPU mRNA (PMID 17942748)
- [Ibuprofen co-treated with hydroxyibuprofen co-treated with Diclofenac co-treated with the compound] results in decreased expression of HOATZ mRNA (PMID 37844793)
- [Tetrachlorodibenzodioxin co-treated with the compound] results in increased expression of HOMER1 mRNA (PMID 17942748)
- [Tetrachlorodibenzodioxin co-treated with the compound] results in increased expression of HOMER2 mRNA (PMID 17942748)
- [Tetrachlorodibenzodioxin co-treated with the compound] results in increased expression of HOXA10 mRNA (PMID 17942748)
- [Tetrachlorodibenzodioxin co-treated with the compound] results in increased expression of HOXA2 mRNA (PMID 17942748)
- [Tetrachlorodibenzodioxin co-treated with the compound] results in increased expression of HOXB5 mRNA (PMID 17942748)
- [Tetrachlorodibenzodioxin co-treated with the compound] results in increased expression of HOXB7 mRNA (PMID 17942748)
- [Tetrachlorodibenzodioxin co-treated with the compound] results in increased expression of HOXB9 mRNA (PMID 17942748)
- [Tetrachlorodibenzodioxin co-treated with the compound] results in increased expression of HOXC6 mRNA (PMID 17942748)
- [Tetrachlorodibenzodioxin co-treated with the compound] results in increased expression of HPCAL4 mRNA (PMID 17942748)
- [Tetrachlorodibenzodioxin co-treated with the compound] results in decreased expression of HPGD mRNA (PMID 17942748)
- [Tetrachlorodibenzodioxin co-treated with the compound] results in increased expression of HPRT1 mRNA (PMID 17942748)
- [Tetrachlorodibenzodioxin co-treated with the compound] results in increased expression of HPSE mRNA (PMID 17942748)
- [Tetrachlorodibenzodioxin co-treated with the compound] results in increased expression of HPX mRNA (PMID 17942748)
- [Tetrachlorodibenzodioxin co-treated with the compound] results in increased expression of HRAS mRNA (PMID 17942748)
- [Tetrachlorodibenzodioxin co-treated with the compound] results in increased expression of HSD11B1 mRNA (PMID 17942748)
- [Tetrachlorodibenzodioxin co-treated with the compound] results in increased expression of HSD17B12 mRNA (PMID 17942748)
- [Tetrachlorodibenzodioxin co-treated with the compound] results in increased expression of HSD17B3 mRNA (PMID 17942748)
- [Tetrachlorodibenzodioxin co-treated with the compound] results in increased expression of HSP90AA1 mRNA (PMID 17942748)
- [Tetrachlorodibenzodioxin co-treated with the compound] results in increased expression of HSP90AB1 mRNA (PMID 17942748)
- the compound inhibits the reaction [IL1B protein results in increased expression of HSPA1A mRNA] (PMID 12072388)
- [Ibuprofen co-treated with hydroxyibuprofen co-treated with Diclofenac co-treated with the compound] results in decreased expression of HSPA1A mRNA (PMID 37844793)
- [Tetrachlorodibenzodioxin co-treated with the compound] results in increased expression of HSPA1A mRNA (PMID 17942748)
- [Ibuprofen co-treated with hydroxyibuprofen co-treated with Diclofenac co-treated with the compound] results in decreased expression of HSPA1B mRNA (PMID 37844793)
- [Tetrachlorodibenzodioxin co-treated with the compound] results in increased expression of HSPA1L mRNA (PMID 17942748)
- [Tetrachlorodibenzodioxin co-treated with the compound] results in increased expression of HSPA4 mRNA (PMID 17942748)
- [Tetrachlorodibenzodioxin co-treated with the compound] results in increased expression of HSPA4L mRNA (PMID 17942748)
- [Tetrachlorodibenzodioxin co-treated with the compound] results in increased expression of HSPA5 mRNA (PMID 17942748)
- [Tetrachlorodibenzodioxin co-treated with the compound] results in increased expression of HSPA8 mRNA (PMID 17942748)
- [Tetrachlorodibenzodioxin co-treated with the compound] results in increased expression of HSPA9 mRNA (PMID 17942748)
- [Tetrachlorodibenzodioxin co-treated with the compound] results in increased expression of HSPB3 mRNA (PMID 17942748)
- [Tetrachlorodibenzodioxin co-treated with the compound] results in increased expression of HSPB7 mRNA (PMID 17942748)
- [Tetrachlorodibenzodioxin co-treated with the compound] results in increased expression of HSPE1 mRNA (PMID 17942748)
- [Tetrachlorodibenzodioxin co-treated with the compound] results in increased expression of HSPH1 mRNA (PMID 17942748)
- [Tetrachlorodibenzodioxin co-treated with the compound] results in increased expression of HTATIP2 mRNA (PMID 17942748)
- [Tetrachlorodibenzodioxin co-treated with the compound] results in increased expression of HTRA1 mRNA (PMID 17942748)
- [Tetrachlorodibenzodioxin co-treated with the compound] results in increased expression of HTRA3 mRNA (PMID 17942748)
- [Tetrachlorodibenzodioxin co-treated with the compound] results in increased expression of HTT mRNA (PMID 17942748)
- [Tetrachlorodibenzodioxin co-treated with the compound] results in increased expression of HYAL1 mRNA (PMID 17942748)
- [Tetrachlorodibenzodioxin co-treated with the compound] results in increased expression of HYDIN mRNA (PMID 17942748)
- Streptozocin inhibits the reaction [the compound results in decreased expression of IAPP mRNA] (PMID 29935216)
- [Tetrachlorodibenzodioxin co-treated with the compound] results in increased expression of ICA1 mRNA (PMID 17942748)
- Digoxin inhibits the reaction [the compound results in increased expression of ICAM1 mRNA] (PMID 36329302)
- [Tetrachlorodibenzodioxin co-treated with the compound] results in increased expression of ICMT mRNA (PMID 17942748)
- [Tetrachlorodibenzodioxin co-treated with the compound] results in decreased expression of ICOSL mRNA (PMID 17942748)
- [Tetrachlorodibenzodioxin co-treated with the compound] results in increased expression of ID1 mRNA (PMID 17942748)
- the compound inhibits the reaction [IL1B protein results in increased expression of ID3 mRNA] (PMID 12072388)
- [Tetrachlorodibenzodioxin co-treated with the compound] results in increased expression of IDE mRNA (PMID 17942748)
- [Tetrachlorodibenzodioxin co-treated with the compound] results in increased expression of IDH1 mRNA (PMID 17942748)
- [Tetrachlorodibenzodioxin co-treated with the compound] results in increased expression of IDH3G mRNA (PMID 17942748)
- [Tetrachlorodibenzodioxin co-treated with the compound] results in increased expression of IER5 mRNA (PMID 17942748)
- [Tetrachlorodibenzodioxin co-treated with the compound] results in increased expression of IFI205 mRNA (PMID 17942748)
- [Tetrachlorodibenzodioxin co-treated with the compound] results in increased expression of IFI44 mRNA (PMID 17942748)
- the compound inhibits the reaction [IL1B protein results in increased expression of IFI47 mRNA] (PMID 12072388)
- [Tetrachlorodibenzodioxin co-treated with the compound] results in increased expression of IFI47 mRNA (PMID 17942748)
- [Tetrachlorodibenzodioxin co-treated with the compound] results in increased expression of IFITM1 mRNA (PMID 17942748)
- [Tetrachlorodibenzodioxin co-treated with the compound] results in increased expression of IFNAR2 mRNA (PMID 17942748)
- [Tetrachlorodibenzodioxin co-treated with the compound] results in increased expression of IFNGR1 mRNA (PMID 17942748)
- [Tetrachlorodibenzodioxin co-treated with the compound] results in increased expression of IFT27 mRNA (PMID 17942748)
- [Tetrachlorodibenzodioxin co-treated with the compound] results in increased expression of IGDCC3 mRNA (PMID 17942748)
- [Tetrachlorodibenzodioxin co-treated with the compound] results in increased expression of IGF1 mRNA (PMID 17942748)
- the compound inhibits the reaction [Diethylnitrosamine results in decreased expression of IGF2R protein] (PMID 8824503)
- [Ibuprofen co-treated with hydroxyibuprofen co-treated with Diclofenac co-treated with the compound] results in increased expression of IGF2R mRNA (PMID 37844793)
- [Tetrachlorodibenzodioxin co-treated with the compound] results in increased expression of IGF2R mRNA (PMID 17942748)
- [Tetrachlorodibenzodioxin co-treated with the compound] results in increased expression of IGFBP1 mRNA (PMID 17942748)
- [Tetrachlorodibenzodioxin co-treated with the compound] results in increased expression of IGFBP5 mRNA (PMID 17942748)
- [Tetrachlorodibenzodioxin co-treated with the compound] results in increased expression of IGTP mRNA (PMID 17942748)
- the compound inhibits the reaction [IL1B protein results in increased expression of IL15RA mRNA] (PMID 12072388)
- [Tetrachlorodibenzodioxin co-treated with the compound] results in increased expression of IL18BP mRNA (PMID 17942748)
- [Streptozocin co-treated with the compound] results in increased expression of IL1A mRNA (PMID 24781736)
- [the compound co-treated with IL1B protein] results in increased expression of PTGDS mRNA (PMID 12072388)
- [the compound co-treated with IL1B protein] results in increased expression of TFF3 mRNA (PMID 12072388)
- the compound inhibits the reaction [IL1B protein results in increased expression of LCN2 mRNA] (PMID 12072388)
- the compound inhibits the reaction [IL1B protein results in increased expression of NFKB1 mRNA] (PMID 12072388)
- the compound inhibits the reaction [IL1B protein results in increased expression of PLK3 mRNA] (PMID 12072388)
- the compound inhibits the reaction [IL1B protein results in increased expression of RHOB mRNA] (PMID 12072388)
- the compound inhibits the reaction [IL1B protein results in increased expression of SOCS3 mRNA] (PMID 12072388)
- the compound inhibits the reaction [IL1B protein results in increased expression of TGTP1 mRNA] (PMID 12072388)
- the compound promotes the reaction [IL1B protein results in increased expression of NFE2L2 mRNA] (PMID 12072388)
- the compound promotes the reaction [IL1B protein results in increased expression of S100A9 mRNA] (PMID 12072388)
- the compound promotes the reaction [IL1B protein results in increased expression of SLC20A1 mRNA] (PMID 12072388)
- the compound promotes the reaction [IL1B protein results in increased expression of VCAM1 mRNA] (PMID 12072388)
- [Tetrachlorodibenzodioxin co-treated with the compound] results in increased expression of IL1B mRNA (PMID 17942748)
- [Tetrachlorodibenzodioxin co-treated with the compound] results in decreased expression of IL4 mRNA (PMID 17942748)
- [Tetrachlorodibenzodioxin co-treated with the compound] results in increased expression of IL4I1 mRNA (PMID 17942748)
- [Tetrachlorodibenzodioxin co-treated with the compound] results in increased expression of IL5 mRNA (PMID 17942748)
- SRT1720 inhibits the reaction [the compound results in increased expression of IL6 mRNA] (PMID 27818225)
- SRT1720 inhibits the reaction [the compound results in increased expression of IL6 protein] (PMID 27818225)
- [Tetrachlorodibenzodioxin co-treated with the compound] results in increased expression of ILF2 mRNA (PMID 17942748)
- [Tetrachlorodibenzodioxin co-treated with the compound] results in increased expression of IMPA1 mRNA (PMID 17942748)
- [Tetrachlorodibenzodioxin co-treated with the compound] results in increased expression of IMPACT mRNA (PMID 17942748)
- [Tetrachlorodibenzodioxin co-treated with the compound] results in increased expression of ING1 mRNA (PMID 17942748)
- [Tetrachlorodibenzodioxin co-treated with the compound] results in increased expression of ING4 mRNA (PMID 17942748)
- [Tetrachlorodibenzodioxin co-treated with the compound] results in increased expression of INHBA mRNA (PMID 17942748)
- [Tetrachlorodibenzodioxin co-treated with the compound] results in increased expression of INHBB mRNA (PMID 17942748)
- [Tetrachlorodibenzodioxin co-treated with the compound] results in increased expression of INHBC mRNA (PMID 17942748)
- [Tetrachlorodibenzodioxin co-treated with the compound] results in increased expression of INPP5A mRNA (PMID 17942748)
- the compound inhibits the reaction [Streptozocin results in decreased secretion of INS1 protein] (PMID 29935216)
- the compound results in decreased expression of and results in decreased secretion of INS1 protein (PMID 29112739)
- [Tetrachlorodibenzodioxin co-treated with the compound] results in increased expression of INSIG1 mRNA (PMID 17942748)
- [Ibuprofen co-treated with hydroxyibuprofen co-treated with Diclofenac co-treated with the compound] results in decreased expression of INSL3 mRNA (PMID 37844793)
- [Tetrachlorodibenzodioxin co-treated with the compound] results in increased expression of INSL3 mRNA (PMID 17942748)
- [Ibuprofen co-treated with hydroxyibuprofen co-treated with Diclofenac co-treated with the compound] results in decreased expression of INSL6 mRNA (PMID 37844793)
- [Tetrachlorodibenzodioxin co-treated with the compound] results in increased expression of IPO11 mRNA (PMID 17942748)
- [Tetrachlorodibenzodioxin co-treated with the compound] results in increased expression of IPO4 mRNA (PMID 17942748)
- [Tetrachlorodibenzodioxin co-treated with the compound] results in increased expression of IPO5 mRNA (PMID 17942748)
- [Tetrachlorodibenzodioxin co-treated with the compound] results in increased expression of IPO7 mRNA (PMID 17942748)
- [Tetrachlorodibenzodioxin co-treated with the compound] results in increased expression of IQCD mRNA (PMID 17942748)
- [Ibuprofen co-treated with hydroxyibuprofen co-treated with Diclofenac co-treated with the compound] results in decreased expression of IQCF1 mRNA (PMID 37844793)
- [Tetrachlorodibenzodioxin co-treated with the compound] results in increased expression of IQCF4 mRNA (PMID 17942748)
- [Tetrachlorodibenzodioxin co-treated with the compound] results in increased expression of IRAG2 mRNA (PMID 17942748)
- [Tetrachlorodibenzodioxin co-treated with the compound] results in increased expression of IRF3 mRNA (PMID 17942748)
- [Tetrachlorodibenzodioxin co-treated with the compound] results in increased expression of IRF5 mRNA (PMID 17942748)
- [Tetrachlorodibenzodioxin co-treated with the compound] results in increased expression of IRF7 mRNA (PMID 17942748)
- [Tetrachlorodibenzodioxin co-treated with the compound] results in increased expression of IRF9 mRNA (PMID 17942748)
- [Tetrachlorodibenzodioxin co-treated with the compound] results in increased expression of IRGM1 mRNA (PMID 17942748)
- [Tetrachlorodibenzodioxin co-treated with the compound] results in decreased expression of IRX3 mRNA (PMID 17942748)
- [Tetrachlorodibenzodioxin co-treated with the compound] results in increased expression of ISG20 mRNA (PMID 17942748)
- [Tetrachlorodibenzodioxin co-treated with the compound] results in decreased expression of ISLR mRNA (PMID 17942748)
- [Tetrachlorodibenzodioxin co-treated with the compound] results in increased expression of ITGB1BP1 mRNA (PMID 17942748)
- [Tetrachlorodibenzodioxin co-treated with the compound] results in increased expression of ITGB1BP2 mRNA (PMID 17942748)
- [Tetrachlorodibenzodioxin co-treated with the compound] results in increased expression of ITGB2L mRNA (PMID 17942748)
- [Tetrachlorodibenzodioxin co-treated with the compound] results in increased expression of ITGB3 mRNA (PMID 17942748)
- [Tetrachlorodibenzodioxin co-treated with the compound] results in decreased expression of ITGB5 mRNA (PMID 17942748)
- [Tetrachlorodibenzodioxin co-treated with the compound] results in increased expression of ITGB7 mRNA (PMID 17942748)
- [Tetrachlorodibenzodioxin co-treated with the compound] results in increased expression of ITIH2 mRNA (PMID 17942748)
- [Tetrachlorodibenzodioxin co-treated with the compound] results in increased expression of ITIH4 mRNA (PMID 17942748)
- [Tetrachlorodibenzodioxin co-treated with the compound] results in increased expression of ITM2B mRNA (PMID 17942748)
- [Tetrachlorodibenzodioxin co-treated with the compound] results in increased expression of ITM2C mRNA (PMID 17942748)
- [Tetrachlorodibenzodioxin co-treated with the compound] results in increased expression of ITPR1 mRNA (PMID 17942748)
- [Tetrachlorodibenzodioxin co-treated with the compound] results in increased expression of IVNS1ABP mRNA (PMID 17942748)
- Melatonin inhibits the reaction [the compound affects the localization of IZUMO1R protein] (PMID 31931096)
- [Tetrachlorodibenzodioxin co-treated with the compound] results in increased expression of IZUMO1R mRNA (PMID 17942748)
- [Ibuprofen co-treated with hydroxyibuprofen co-treated with Diclofenac co-treated with the compound] results in increased expression of JADE2 mRNA (PMID 37844793)
- [Ibuprofen co-treated with hydroxyibuprofen co-treated with Diclofenac co-treated with the compound] results in increased expression of JADE3 mRNA (PMID 37844793)
- [Tetrachlorodibenzodioxin co-treated with the compound] results in increased expression of JAM2 mRNA (PMID 17942748)
- [Tetrachlorodibenzodioxin co-treated with the compound] results in increased expression of JARID2 mRNA (PMID 17942748)
- [Tetrachlorodibenzodioxin co-treated with the compound] results in increased expression of JPH3 mRNA (PMID 17942748)
- [Tetrachlorodibenzodioxin co-treated with the compound] results in increased expression of JPT1 mRNA (PMID 17942748)
- [Ibuprofen co-treated with hydroxyibuprofen co-treated with Diclofenac co-treated with the compound] results in decreased expression of JUNB mRNA (PMID 37844793)
- [Tetrachlorodibenzodioxin co-treated with the compound] results in increased expression of KBTBD2 mRNA (PMID 17942748)
- [Tetrachlorodibenzodioxin co-treated with the compound] results in increased expression of KCMF1 mRNA (PMID 17942748)
- [Tetrachlorodibenzodioxin co-treated with the compound] results in increased expression of KCNH2 mRNA (PMID 17942748)
- [Tetrachlorodibenzodioxin co-treated with the compound] results in decreased expression of KCNJ8 mRNA (PMID 17942748)
- [Tetrachlorodibenzodioxin co-treated with the compound] results in increased expression of KCNQ3 mRNA (PMID 17942748)
- [Tetrachlorodibenzodioxin co-treated with the compound] results in increased expression of KCTD15 mRNA (PMID 17942748)
- [Tetrachlorodibenzodioxin co-treated with the compound] results in increased expression of KCTD3 mRNA (PMID 17942748)
- [Tetrachlorodibenzodioxin co-treated with the compound] results in increased expression of KCTD9 mRNA (PMID 17942748)
- [Tetrachlorodibenzodioxin co-treated with the compound] results in increased expression of KDELR2 mRNA (PMID 17942748)
- [Tetrachlorodibenzodioxin co-treated with the compound] results in increased expression of KDELR3 mRNA (PMID 17942748)
- [Tetrachlorodibenzodioxin co-treated with the compound] results in increased expression of KDM1A mRNA (PMID 17942748)
- [Tetrachlorodibenzodioxin co-treated with the compound] results in increased expression of KDM2A mRNA (PMID 17942748)
- [Tetrachlorodibenzodioxin co-treated with the compound] results in increased expression of KDM4B mRNA (PMID 17942748)
- [Tetrachlorodibenzodioxin co-treated with the compound] results in increased expression of KIF13B mRNA (PMID 17942748)
- [Tetrachlorodibenzodioxin co-treated with the compound] results in increased expression of KIF1B mRNA (PMID 17942748)
- [Tetrachlorodibenzodioxin co-treated with the compound] results in increased expression of KIF20A mRNA (PMID 17942748)
- [Tetrachlorodibenzodioxin co-treated with the compound] results in increased expression of KIF21A mRNA (PMID 17942748)
- [Tetrachlorodibenzodioxin co-treated with the compound] results in increased expression of KIF23 mRNA (PMID 17942748)
- [Tetrachlorodibenzodioxin co-treated with the compound] results in increased expression of KIF2C mRNA (PMID 17942748)
- [Tetrachlorodibenzodioxin co-treated with the compound] results in increased expression of KIF4 mRNA (PMID 17942748)
- [Tetrachlorodibenzodioxin co-treated with the compound] results in increased expression of KIF5C mRNA (PMID 17942748)
- [Tetrachlorodibenzodioxin co-treated with the compound] results in increased expression of KIFC2 mRNA (PMID 17942748)
- [Tetrachlorodibenzodioxin co-treated with the compound] results in increased expression of KIFC3 mRNA (PMID 17942748)
- [Ibuprofen co-treated with hydroxyibuprofen co-treated with Diclofenac co-treated with the compound] results in increased expression of KIT mRNA (PMID 37844793)
- [Tetrachlorodibenzodioxin co-treated with the compound] results in increased expression of KLF2 mRNA (PMID 17942748)
- [Tetrachlorodibenzodioxin co-treated with the compound] results in increased expression of KLF6 mRNA (PMID 17942748)
- [Tetrachlorodibenzodioxin co-treated with the compound] results in increased expression of KLF7 mRNA (PMID 17942748)
- [Tetrachlorodibenzodioxin co-treated with the compound] results in increased expression of KLHL11 mRNA (PMID 17942748)
- [Tetrachlorodibenzodioxin co-treated with the compound] results in increased expression of KLHL28 mRNA (PMID 17942748)
- [Tetrachlorodibenzodioxin co-treated with the compound] results in increased expression of KLHL29 mRNA (PMID 17942748)
- [Tetrachlorodibenzodioxin co-treated with the compound] results in decreased expression of KLK8 mRNA (PMID 17942748)
- [Tetrachlorodibenzodioxin co-treated with the compound] results in increased expression of KLK9 mRNA (PMID 17942748)
- [Tetrachlorodibenzodioxin co-treated with the compound] results in increased expression of KPNB1 mRNA (PMID 17942748)
- [Tetrachlorodibenzodioxin co-treated with the compound] results in increased expression of KPTN mRNA (PMID 17942748)
- [Tetrachlorodibenzodioxin co-treated with the compound] results in increased expression of KRAS mRNA (PMID 17942748)
- [Tetrachlorodibenzodioxin co-treated with the compound] results in increased expression of KRT14 mRNA (PMID 17942748)
- [Tetrachlorodibenzodioxin co-treated with the compound] results in increased expression of KRT17 mRNA (PMID 17942748)
- [Tetrachlorodibenzodioxin co-treated with the compound] results in increased expression of KRT19 mRNA (PMID 17942748)
- [Tetrachlorodibenzodioxin co-treated with the compound] results in increased expression of KRT23 mRNA (PMID 17942748)
- [Tetrachlorodibenzodioxin co-treated with the compound] results in increased expression of KRT4 mRNA (PMID 17942748)
- [Tetrachlorodibenzodioxin co-treated with the compound] results in increased expression of KRT7 mRNA (PMID 17942748)
- [Tetrachlorodibenzodioxin co-treated with the compound] results in increased expression of KRT8 mRNA (PMID 17942748)
- [Tetrachlorodibenzodioxin co-treated with the compound] results in increased expression of KRTCAP2 mRNA (PMID 17942748)
- [Tetrachlorodibenzodioxin co-treated with the compound] results in increased expression of KRTCAP3 mRNA (PMID 17942748)
- [Tetrachlorodibenzodioxin co-treated with the compound] results in increased expression of KTN1 mRNA (PMID 17942748)
- [Tetrachlorodibenzodioxin co-treated with the compound] results in increased expression of KYAT1 mRNA (PMID 17942748)
- [Tetrachlorodibenzodioxin co-treated with the compound] results in increased expression of L3MBTL2 mRNA (PMID 17942748)
- [Tetrachlorodibenzodioxin co-treated with the compound] results in increased expression of LAD1 mRNA (PMID 17942748)

Compound: Ethinyl Estradiol (MeSH D004997)
